PCDHGB3
Organism: Homo sapiens
Protein name: Protocadherin gamma-B3

Receptors in cell-cell communication lists:
1. PCDHGB3 (Protocadherin gamma-B3): listed by CellChatDB v2; PCDH signalling; cell-cell contact; PMID 35253643, 32694982